Understanding the Central Role of Citrate in the Metabolism of Cancer Cells and Tumors: An Update
Understanding the Central Role of Citrate in the Metabolism of Cancer Cells and Tumors: An Update. Philippe Icard, et al. Int J Mol Sci. 2021 Jun;22(12):6587. PMC8235534, F1

Citrate fate in cancer cells. Enzymes are indicated in pink (active) or brown (inactive). Metabolites are in yellow (intracellular) or green (when uptaken from the extracellular environment). Key cellular processes are in light green. Specific regulators of protein activities are indicated in blue (activators) or red (inhibitors). Arrow size is proportional to pathway engagement (in gray if the pathway is not active). Differences in glycolytic and mitochondrial ATP production are highlighted using a different font size. Small ATP and NAD(P)H boxes (not originating from an arrow) indicate their requirement to sustain the corresponding cellular processes (FAS from acetyl-CoA, 3-PG to G3P conversion, and GAPDH activity). On the left side, the functioning of cells relying on the Warburg effect is summarized. Glucose is channelled into glycolysis to produce ATP. Moreover, a portion of glycolytic intermediates is diverted toward the PPP and the serine one-carbon metabolism to sustain nucleotide synthesis. Since pyruvate is preferentially transformed by LDHA into lactate (with regeneration of NAD+ required for GAPDH functioning), it poorly supports the generation of citrate from acetyl-CoA and OAA in mitochondria. Consequently, citrate can be derived mainly from glutamine via AKG. Moreover, citrate is rapidly converted by ACLY into OAA (sustaining nucleotide synthesis and/or being recycled into malate and pyruvate) and acetyl-CoA (sustaining lipid synthesis and histone acetylation). On the right side, the functioning of cells relying on oxidative metabolism is depicted, in particular FAO, a condition observed especially in case of glucose deprivation. High levels of mitochondrial acetyl-CoA (derived from FAO) and OAA (derived from various carbon sources being converted into pyruvate) sustains the production of high levels of citrate. Citrate is used to a minor extent in the TCA cycle to support ATP synthesis, and it is mainly exported in the cytosol to sustain the synthesis of nucleotides and de novo FAS, as seen in glucose-based cancer cells. However, cytosolic OAA can be also diverted towards the production of PEP to feed gluconeogenesis. The latter pathway is required to support nucleotide synthesis via PPP and serine one-carbon metabolism. Of note, oscillatory levels of citrate may promote futile cycles, such as the alternance between glycolysis (when citrate is low) and gluconeogenesis (when citrate is high) or between FAO (promoted by low citrate via low malonate levels) and FAS (promoted by high citrate via high malonate levels). Furthermore, high consumption of citrate to sustain biosynthesis can induce a low citrate level, promoting a truncated gluconeogenesis due to FBPase inactivation (not figured). Abbreviations: ACLY: ATP citrate lyase, AKG: α-ketoglutarate (also known as 2-oxoglutarate), AKT: Protein Kinase B, F1,6P: Fructose-1,6-bisphosphate, F2,6BP: Fructose-2,6-biphosphate, F6P: Fructose 6-phosphate, FAs: Fatty acids, FAO: Fatty acid β-oxidation, FAS: Fatty acid synthesis, FBPase: fructose-1,6-bisphosphatase, G3P: Glyceraldehyde-3-phosphate, LDHA: Lactate dehydrogenase A, MDH: Malate dehydrogenase, ME: Malic enzyme, NAD+: Nicotinamide adenine dinucleotide oxidized, NADPH: Nicotinamide adenine dinucleotide phosphate, OAA: Oxaloacetate, OXPHOS: Oxidative phosphorylation, PC: Pyruvate carboxylase, PDH: Pyruvate dehydrogenase, PEP: Phosphoenolpyruvate, PCK: Phosphoenolpyruvate carboxylase, PFK1: Phosphofructokinase 1, 3-PG: 3 Phosphoglycerate, PI3K: phosphatidylinositol-3-kinase, PPP: pentose phosphate pathway, PKM2: Pyruvate kinase muscle embryonic isozyme 2, TCA cycle: tricarboxylic acid cycle.

Text mining of the figure suggests these Homo sapiens genes: F2, GAPDH, LDHA, PC, ACLY, PCK1, FAS, PCK2
